timosaponin AIII
Mus musculus, Comparative Toxicogenomics Database, MeSH C543146

Timosaponin AIII results in decreased activity of protein:
- Ache (PMID 19426756)

Interactions in context:
- timosaponin AIII inhibits the reaction [Scopolamine results in increased expression of IL1B protein] (PMID 19426756)
- timosaponin AIII inhibits the reaction [Scopolamine results in increased phosphorylation of and results in increased activity of RELA protein] (PMID 19426756)
- timosaponin AIII inhibits the reaction [TNF protein results in increased phosphorylation of and results in increased activity of RELA protein] (PMID 19426756)
- timosaponin AIII inhibits the reaction [Scopolamine results in increased expression of TNF protein] (PMID 19426756)
